ap1g2 (ZFIN:ZDB-GENE-030616-587)
Organism: Danio rerio
Type: Gene Ontology causal activity model

Annotated activities:
- ap1g2 acts causally upstream of or within vasculature development [PMID 28372831]
- ap1g2 acts causally upstream of or within central nervous system development [PMID 28372831]
- ap1g2 acts causally upstream of or within axis elongation [PMID 28372831]